Ligand: simvastatin
Type: synthetic organic, approved drug

Targets:
hydroxymethylglutaryl-CoA reductase [Hmgcr] (inhibitor, competitive; pIC50 9.1; rat; PMID 3634830)
hydroxymethylglutaryl-CoA reductase [Hmgcr] (inhibitor, competitive; pIC50 8.6; rat; PMID 11256847)
hydroxymethylglutaryl-CoA reductase [HMGCR] (inhibitor, competitive; pIC50 8.0; human; PMID 11349148)
hydroxymethylglutaryl-CoA reductase [Hmgcr] (inhibitor, competitive; pIC50 8.9; rat; PMID 17574412)
hydroxymethylglutaryl-CoA reductase [Hmgcr] (inhibitor, competitive; pIC50 6.8; rat; PMID 17574412)
hydroxymethylglutaryl-CoA reductase [Hmgcr] (inhibitor, competitive; pIC50 7.3; rat; PMID 17574412)
hydroxymethylglutaryl-CoA reductase [HMGCR] (inhibitor, competitive; pIC50 7.9; human; PMID 1433193)